MNXR204219: reaction in the MetaNetX namespace

Reaction: S-adenosyl-L-homocysteine + menaquinone-7 = S-adenosyl-L-methionine + 2-Demethylmenaquinone 7
Not balanced or not checked.
Compounds:
- S-adenosyl-L-homocysteine (MNXM1102167; chebi:57856), C14H20N6O5S, charge 0, SMILES NC1=NC=NC2=C1N=CN2[C@@H]1O[C@H](CSCC[C@H]([NH3+])C(=O)[O-])[C@@H](O)[C@H]1O
- menaquinone-7 (MNXM12236; chebi:44245), C46H64O2, charge 0, SMILES CC(C)=CCC/C(C)=C/CC/C(C)=C/CC/C(C)=C/CC/C(C)=C/CC/C(C)=C/CC/C(C)=C/CC1=C(C)C(=O)C2=CC=CC=C2C1=O
- S-adenosyl-L-methionine (MNXM1363767; chebi:59789), C15H23N6O5S, charge 1, SMILES C[S+](CC[C@H]([NH3+])C(=O)[O-])C[C@H]1O[C@@H](N2C=NC3=C2N=CN=C3N)[C@H](O)[C@@H]1O
- 2-Demethylmenaquinone 7 (MNXM1560256; vmhM:2dmmq7), C20H22O2, charge 0, SMILES CC(C)=CCC/C(C)=C/CC1=CC(=O)C2=CC=CC=C2C1=O

The same reaction in each source database:
- VMH AMMQT7rev: h + S-Adenosyl-L-homocysteine + Menaquinone 7 => S-Adenosyl-L-methionine + 2-Demethylmenaquinone 7
